# The Putative SdpAB Peptide Antibiotic-like Killing Factor Exporter (SdpAB) Family (TC 9.A.31)

Transporter Classification Database family. Class 9: Incompletely Characterized Transport Systems; subclass 9.A: Recognized transporters of unknown biochemical mechanism.

Ellermeier et al. (2006) have identified a putative exporter, SdpAB, that was thought to expels the toxic peptide, SdpC from the cell cytoplasm of Bacillus subtilis. Extracellular SdpC induces synthesis of an immunity protein, SdpI (TC #9.A.32) that protects cells from being killed. SdpI also functions in signal transduction by binding and sequestering the SdpR autorepressor at the membrane when SdpC is bound. SdpA (YvaW) and SdpB (YvaX) have few homologues in the NCBI database, and these are primarily found in Bacillus species. They show no significant sequence similarity with any protein of known function. SdpA is 158 aas long and is hydrophilic with a single N-terminal mildly hydrophilic stretch of 18 residues with no charged residues in it. This region is followed by a strongly hydrophilic region (PQNPLFKKNFLQQ), resembling in this respect YitP (CAB12947) of B. subtilis. SdpB has 6 putative TMSs in a 2 + 2 + 2 arrangement and is 323 aas long. It shows similarity throughout most of its length with the horizontally transferred transmembrane (HTTM) domain in CDD (CDD25353) which has 4 TMSs and is found in proteins from the 3 domains of life. This domain is found in the N-termini of vitamin K-dependent γ-carboxylases. However, Pérez Morales et al. 2013 concluded that SdpAB are not required for secretion, translation, or stability of SdpC, and that they may participate in a posttranslation step in the production of SDP. The mature form of the SDP toxin contains a disulfide bond which increases the activity of SDP, it is not essential for it; the disulfide bond forms independently of SdpAB. Thus, SDP production is a multistep process in which SdpAB are required for SDP production, likely by controlling, directly or indirectly, cleavage of SDP from the pro-SdpC precursor (Pérez Morales et al. 2013).

The putative transport reaction is:

SdpC (in) → SdpC (out)

but the reaction catalyzed by SdpAB may be:

ProSdpC (out) → proteolticallly processed and mature SdpC (SDP)